ModelSEED model template for Gram-positive bacteria, version 7. Each reaction is followed by the functional roles that bring it into a model.

UDP-N-acetyl-D-galactosamine + LacCer <=> UDP + GA2 (rxn02494; conditional)
UDP-galactose + GA2 <=> UDP + CPD-19631 (rxn03461; conditional)
CMP-N-acetylneuraminate + GD1a <=> CMP + H+ + GT1a (rxn03184; conditional)
UDP-N-acetyl-D-galactosamine + GD3 <=> UDP + GD2 (rxn03459; conditional)
UDP-galactose + GD2 <=> UDP + GD1b (rxn03460; conditional)
CMP-N-acetylneuraminate + GD1b <=> CMP + H+ + GT1b (rxn03466; conditional)

These steps belong to the pathway Glycosphingolipid biosynthesis - ganglio series.